Timm17b (MGI:MGI:1343176)
GO-CAM causal activity model. Organism: Mus musculus.

Other statements:
- Timm17b (located in mitochondrial inner membrane) [high throughput direct assay: PMID 12865426]
- Timm17b (located in mitochondrion) [high throughput direct assay: PMID 18614015]